PER2 (Homo sapiens): relations recorded in PhosphoSitePlus

PER2 has its phosphorylation controlled by CSNK1D [PMID 11232563, 17218255, 21324900, 24857656, 30425162]; CSNK1E [PMID 11232563, 17218255, 21324900, 24857656, 30425162]; CSNK2A1 [PMID 30746467].
PER2 has its state changed by CSNK1D [PMID 10790862, 11165242, 11232563, 14750904, 15800623, 15917222 and 5 more]; CSNK1E [PMID 10790862, 11165242, 11232563, 14712925, 14750904, 15800623 and 6 more].